Organism: Homo sapiens
Source: CollecTRI2
Regulator class: DNA-binding transcription factor
Content: signed links from curated resources and from text mining of abstracts (ExTRI2); counts in brackets are statements of an increase or a decrease

Activated targets (1):
- PLD3 (phospholipase D family member 3): ExTRI2; PMID 34815492

Regulator: ZNF212 (zinc finger protein 212)
